Ureidoglycine (cpd01419) in ModelSEED biochemistry

formula C3H7N3O3, charge 0, mass 133.0; SMILES NC(=O)N[C@H]([NH3+])C(=O)[O-]; InChIKey VTFWFHCECSOPSX-SFOWXEAESA-N

Synonyms: (2S)-(carbamoylamino)glycine; (2S)-ammonio(carbamoylamino)ethanoate; (S)-ureidoglycine; (S)-2-azaniumyl-2-(carbamoylamino)acetate; (S)-2-ureidoglycine; (S)-Ureidoglycine; (S)-ammonio(carbamoylamino)acetate; S-ureidoglycine

KEGG C02091; MetaCyc CPD0-2298; ChEBI 59947; BiGG udg

Formed in:
- H2O + 2 H+ + Allantoate => CO2 + NH3 + Ureidoglycine (rxn01747, EC 3.5.3.9)
Consumed in:
- H2O + Ureidoglycine => NH3 + Ureidoglycolate (rxn03842, EC 3.5.3.-, 3.5.3.26)
- Glyoxalate + Ureidoglycine => Glycine + Oxalurate (rxn21430, EC 2.6.1.112)
- Ureidoglycine + 2-Oxo-carboxylates <=> Oxalurate + L-Amino-Acids (rxn22630)
- H2O + Ureidoglycine => NH3 + Glyoxalate + Urea (rxn50249)
- Carbamoylphosphate + Ureidoglycine => Phosphate + H+ + Allantoate (rxn56704)